Organism: Homo sapiens
Source: DisGeNet, disease

Members (53):
1. ADCY1, ADCY8, ADORA1, ADORA2A, ARL6IP5, AVP, BDNF, CCKBR, CHRM5, CHRNA5, CHRNA6, CHRNA7, CHRNB2, CHRNB4, CNR1, CREB1, CRH, CRP, DRD2, FAAH, FOS, GNAI1, GNAO1, GNAS, GRIA1, GRIA2, GRIN2A, HCRT, HCRTR1, HRH1, HRH2, HTR2C, IFNA2, MAPK1, MAPK3, MMP9, NOS2, NPTX2, NPY, NPY2R, OPRD1, OPRK1, OPRL1, PER1, PER2, PER3, PNOC, POMC, PRL, REN
2. SLC6A1, SLC6A4, TACR1

Category: Substance Withdrawal Syndrome